Terbutaline
Ovis aries, Comparative Toxicogenomics Database, MeSH D013726

Interactions in context:
- Terbutaline promotes the reaction [Epinephrine promotes the reaction [SLC5A1 protein results in increased uptake of Glucose]] (PMID 12042442)
